bis(2-ethylhexyl) 2,3,4,5-tetrabromophthalate
Fundulus heteroclitus, Comparative Toxicogenomics Database, MeSH C576262

Bis(2-ethylhexyl) 2,3,4,5-tetrabromophthalate results in increased expression of mRNA:
- ABI2, AHRR, GCHFR, TCF15 (PMID 30721860)
